# PHO4 regulon

Organism: Candida glabrata CBS138
Source: YEASTRACT+
Targets: 1720 genes: 79 with DNA binding evidence, 1716 with expression evidence, 75 with both
Sign: positive means that the factor raises the gene's expression

ChIP (direct evidence; PMID 22938599). Strain CBS138. Condition: Phosphate Starvation. Genes positively regulated (2):
PHO84, PMU2

GFP - wt vs mutant promoter sequence (direct evidence; PMID 22938599). Strain CBS138. Condition: Phosphate depletion. Genes positively regulated (1):
PMU2

ChIP-exo (direct evidence; He 2017, PMID 28485712). Strain CBS138. Condition: Phosphate starvation (phosphate-free SC medium). Genes bound (79):
BMT3, BMT5, CAGL0A00517g, CAGL0A01606g, CAGL0A01650g, CAGL0B02453g, CAGL0C01397g, CAGL0C01881g, CAGL0C04939g, CAGL0D01276g, CAGL0D04378g, ROX1, CAGL0D06512g, CAGL0E04548g, CAGL0E04554g, CAGL0E04884g, CAGL0E05566g, CAGL0E05588g, CAGL0E05940g, CAGL0E06292g, CAGL0F00649g, CAGL0G04829g, CAGL0G06050g, CAGL0H00682g, CAGL0H00704g,
CAGL0H01177g, CAGL0H08778g, CAGL0H09152g, CAGL0I00726g, CAGL0I00748g, CAGL0I00902g, CAGL0I05698g, CAGL0I10791g, CAGL0J06050g, CAGL0J07040g, CAGL0J08294g, CAGL0K00693g, CAGL0K04301g, CAGL0K05390g, CAGL0K07458g, CAGL0K10164g, CAGL0K10604g, CAGL0L06424g, CAGL0L06644g, TIR6, CAGL0M01870g, CAGL0M02871g, CAGL0M06325g, EFG1, CAGL0M08552g,
CAGL0M11660g, CAGL0M12474g, CPR1, ENA1, GIT1, GLK1, HIS1, HSP12, LSC2, LSP1, MIG1, MSN4, NCE103, PGM1, PHM1, PHM3, PHM4, PHM8, PHO81, PHO84, PHO86, PHO87, PIR5, PMU1, PMU2,
RHR2, RTA1, SSK2, YPS9

RT-PCR - wt vs TF mutant (indirect evidence; PMID 19332882). Strain CBS138. Condition: Phosphate Starvation. Genes positively regulated (2):
GIT1, PHO84

RT-PCR - wt vs TF mutant (indirect evidence; PMID 22938599). Strain CBS138. Condition: Phosphate depletion. Genes positively regulated (2):
PHO84, PMU2

RNA-seq analysis - WT vs TF Deletion (indirect evidence; He 2017, PMID 28485712). Strain BG99. Condition: Grown in phosphate-free SC medium (Phosphate starvation) at 30°C with shaking. All transcriptional profiling experiments were done in the pho80∆ background. Transcription factor gene deletion. Genes positively regulated (848):
ABP1, ADE2, ADH1, ADI1, AHP1, ALD4, APE1, AQR1, ATG11, ATG14, AUT4, AWP1, AWP7, BAT2, BCY1, BMT2, BMT3, BMT4, BMT5, BMT6, BNA3, CAGL0A00341g, CAGL0A00517g, CAGL0A00605g, CAGL0A00737g,
CAGL0A00781g, CAGL0A01001g, CAGL0A01133g, CAGL0A01606g, CAGL0A01650g, CAGL0A01694g, CAGL0A01716g, OCH1, PEP1, CAGL0A02002g, CAGL0A02024g, CAGL0A02046g, ATP22, CAGL0A02816g, CAGL0A02882g, CAGL0A03080g, CAGL0A03344g, CAGL0A03366g, SMF3, CAGL0A03718g, CAGL0A03740g, CAGL0A03872g, CAGL0A04301g, CAGL0A04433g, CAGL0A04477g,
CAGL0A04675g, CAGL0A04829g, CAGL0B00748g, CAGL0B00814g, CAGL0B01078g, CAGL0B01100g, CAGL0B01639g, CAGL0B01925g, CAGL0B01969g, CAGL0B02035g, CAGL0B02387g, CAGL0B02431g, CAGL0B02453g, CAGL0B02860g, CAGL0B03014g, CAGL0B03201g, CAGL0B03311g, CAGL0B03443g, CAGL0B03465g, CAGL0B03509g, CAGL0B03619g, CAGL0B03817g, CAGL0B04037g, CAGL0B04059g, CAGL0B04323g,
CAGL0B04367g, IDP2, CAGL0C00319g, CAGL0C00407g, CAGL0C00451g, CAGL0C00539g, CAGL0C00671g, CAGL0C01375g, CAGL0C01397g, CAGL0C01463g, CAGL0C01551g, CAGL0C01771g, CAGL0C01793g, CAGL0C01881g, CAGL0C02013g, CAGL0C02255g, CAGL0C02365g, CAGL0C02739g, CAGL0C03113g, CAGL0C03201g, CAGL0C03509g, CAGL0C03696g, CAGL0C03740g, CAGL0C03850g, CAGL0C04191g,
NTH2, CAGL0C04367g, CAGL0C04543g, CAGL0C04587g, CAGL0C04609g, CAGL0C04939g, CAGL0C05027g, CAGL0C05093g, CAGL0C05269g, CAGL0C05533g, PXA2, CAGL0D00418g, CAGL0D00594g, CAGL0D00660g, CAGL0D00704g, CAGL0D00990g, CAGL0D01100g, CAGL0D01232g, CAGL0D01276g, CAGL0D01474g, CAGL0D01496g, CAGL0D01518g, CAGL0D01584g, CAGL0D01782g, CAGL0D02134g,
CAGL0D02266g, CAGL0D02420g, CAGL0D02640g, CAGL0D02662g, CAGL0D03520g, CAGL0D03982g, CAGL0D04070g, GCV1, CAGL0D04378g, CAGL0D04400g, CAGL0D04752g, CAGL0D04972g, CAGL0D05082g, CAGL0D05280g, CAGL0D05318g, CAGL0D05324g, CAGL0D05346g, CAGL0D05368g, ROX1, CAGL0D06154g, CAGL0D06512g, CAGL0D06600g, CAGL0E00187g, CAGL0E00231g, MDL1,
TRX3, CAGL0E00649g, CAGL0E00803g, CAGL0E01089g, KGD2, CAGL0E01639g, CAGL0E01705g, CAGL0E02651g, CAGL0E03355g, CAGL0E03366g, CAGL0E03762g, CAGL0E03850g, CAGL0E03916g, CAGL0E04114g, CAGL0E04180g, CAGL0E04510g, CAGL0E04548g, CAGL0E04554g, CAGL0E04774g, CAGL0E04884g, CAGL0E05148g, CAGL0E05302g, CAGL0E05566g, CAGL0E05588g, CAGL0E05610g,
CAGL0E05632g, CAGL0E05918g, CAGL0E05940g, CAGL0E05962g, CAGL0E05984g, CAGL0E06006g, CAGL0E06226g, CAGL0E06292g, CAGL0E06380g, CAGL0E06424g, CAGL0E06512g, CAGL0F00517g, CAGL0F00869g, CAGL0F01111g, CAGL0F01397g, CAGL0F01881g, CAGL0F02101g, CAGL0F02827g, CAGL0F03113g, CAGL0F03267g, CAGL0F04191g, RIB1, CAGL0F04345g, CAGL0F04609g, CAGL0F04631g,
CAGL0F04653g, CAGL0F04719g, CAGL0F04741g, CAGL0F04807g, CAGL0F04895g, CAGL0F05071g, CAGL0F05137g, CAGL0F05489g, CAGL0F06039g, CAGL0F06061g, CAGL0F06325g, CAGL0F06369g, CAGL0F06391g, CAGL0F06655g, CAGL0F06919g, CAGL0F07117g, CAGL0F07447g, CAGL0F07513g, CAGL0F07777g, CAGL0F07799g, CAGL0F07975g, CAGL0F08085g, CAGL0F08261g, CAGL0F08723g, CAGL0F08745g,
CAGL0F08811g, CAGL0F08833g, CAGL0G00550g, CAGL0G00968g, CAGL0G01100g, CAGL0G01320g, CAGL0G01342g, CAGL0G01474g, CAGL0G01562g, CAGL0G01738g, CAGL0G01892g, CAGL0G02057g, CAGL0G02365g, CAGL0G02651g, CAGL0G02695g, CAGL0G02717g, CAGL0G02739g, CAGL0G02849g, CAGL0G03245g, CAGL0G03531g, CAGL0G03619g, CAGL0G03773g, CAGL0G03883g, CAGL0G04015g, CAGL0G04433g,
CAGL0G04763g, CAGL0G04829g, CAGL0G04939g, CAGL0G05247g, CAGL0G05269g, CAGL0G05357g, CAGL0G05544g, CAGL0G05830g, CAGL0G05962g, CAGL0G06006g, CAGL0G06050g, CAGL0G06072g, CAGL0G06094g, CAGL0G06116g, CAGL0G06380g, CAGL0G06622g, CAGL0G06842g, CAGL0G07293g, CAGL0G07315g, CAGL0G07337g, CAGL0G07425g, CAGL0G07601g, CAGL0G07623g, CAGL0G07689g, CAGL0G07909g,
CAGL0G08019g, CAGL0G08063g, CAGL0G08338g, CAGL0G08426g, CAGL0G08690g, CAGL0G08932g, CAGL0G09020g, CAGL0G09064g, CAGL0G09339g, CAGL0G09361g, CAGL0G09515g, CAGL0G09999g, CAGL0H00330g, CAGL0H00418g, CAGL0H00528g, CAGL0H00682g, CAGL0H00704g, CAGL0H00781g, CAGL0H01177g, CAGL0H01309g, CAGL0H01606g, CAGL0H01837g, CAGL0H02101g, CAGL0H02255g, CAGL0H02321g,
CAGL0H02387g, CAGL0H02563g, CAGL0H02585g, CAGL0H02695g, CAGL0H02717g, CAGL0H02871g, CAGL0H02893g, CAGL0H03003g, CAGL0H03289g, CAGL0H03311g, CAGL0H03333g, CAGL0H03619g, CAGL0H03663g, CAGL0H03707g, YCP4, CAGL0H04125g, CAGL0H04389g, CAGL0H04543g, CAGL0H04741g, CAGL0H04785g, CAGL0H04851g, CAGL0H05753g, CAGL0H06259g, CAGL0H06281g, CAGL0H06501g,
CAGL0H06545g, CAGL0H06589g, PCK1, CAGL0H06699g, CAGL0H06721g, CAGL0H06787g, CAGL0H07337g, CAGL0H07535g, CAGL0H07777g, CAGL0H08063g, CIN5, CAGL0H08261g, CAGL0H08305g, CAGL0H08778g, CAGL0H08844g, CAGL0H08888g, CAGL0H08998g, CAGL0H09152g, CAGL0H09262g, CAGL0H09416g, CAGL0H09460g, CAGL0H09636g, CAGL0H09680g, CAGL0H09768g, CAGL0H09944g,
CAGL0H10120g, CAGL0H10428g, CAGL0I00286g, CAGL0I00308g, CAGL0I00330g, CAGL0I00506g, CAGL0I00638g, CAGL0I00726g, CAGL0I00748g, CAGL0I00902g, CAGL0I00924g, PEP12, CAGL0I01210g, CAGL0I01320g, CAGL0I01386g, CAGL0I01518g, CAGL0I01650g, CAGL0I01672g, CAGL0I01980g, CAGL0I02046g, CAGL0I02420g, CAGL0I02530g, CAGL0I02794g, ERG24, CAGL0I03652g,
CAGL0I03872g, CAGL0I04004g, CAGL0I04202g, CAGL0I04576g, CAGL0I04620g, CAGL0I05060g, CAGL0I05390g, CAGL0I05610g, CAGL0I05698g, CAGL0I05874g, CAGL0I05934g, CAGL0I05962g, CAGL0I05984g, CAGL0I06556g, MDM34, CAGL0I07139g, CAGL0I07469g, CAGL0I07513g, CAGL0I07865g, CAGL0I07887g, CAGL0I08305g, CAGL0I08415g, CAGL0I08591g, CAGL0I08745g, CAGL0I08965g,
CAGL0I08987g, CAGL0I09009g, CAGL0I09394g, CAGL0I09746g, CAGL0I09966g, CAGL0I10010g, CAGL0I10054g, CAGL0I10296g, CAGL0I10516g, CAGL0I10582g, CAGL0I10747g, CAGL0I10791g, CAGL0J00253g, CAGL0J00583g, CAGL0J00803g, CAGL0J00825g, SDH1, CAGL0J01001g, CAGL0J01331g, CAGL0J01353g, CAGL0J01397g, CAGL0J01419g, CAGL0J01870g, CAGL0J01958g, CAGL0J02002g,
CAGL0J02134g, CAGL0J02200g, CAGL0J02332g, CAGL0J02530g, CAGL0J02552g, CAGL0J02618g, CAGL0J02904g, ICL1, CAGL0J03080g, CAGL0J03542g, CAGL0J03674g, CAGL0J03806g, CAGL0J03960g, CAGL0J04004g, CAGL0J04026g, CAGL0J04092g, CAGL0J04136g, CAGL0J04246g, CAGL0J04268g, CAGL0J04312g, CAGL0J04884g, CAGL0J04994g, CAGL0J05247g, CAGL0J05302g, CAGL0J05324g,
CAGL0J05830g, CAGL0J05874g, CAGL0J05940g, CAGL0J06050g, CAGL0J06270g, CAGL0J06314g, CAGL0J06468g, CAGL0J06820g, CAGL0J06908g, CAGL0J07040g, CAGL0J08118g, CAGL0J08272g, CAGL0J08294g, CAGL0J08316g, CAGL0J08437g, CAGL0J08481g, CAGL0J08547g, CAGL0J08613g, CAGL0J08635g, CAGL0J08756g, CAGL0J08800g, CAGL0J08976g, CAGL0J09130g, CAGL0J09262g, CAGL0J09284g,
CAGL0J09306g, CAGL0J09394g, CAGL0J09900g, CAGL0J10296g, CAGL0J10428g, CAGL0J10450g, CAGL0J10494g, CAGL0J11176g, CAGL0J11308g, CAGL0J11550g, CAGL0J11836g, CAGL0K00231g, CAGL0K00275g, CAGL0K00319g, CAGL0K00341g, CAGL0K00693g, CAGL0K00891g, CAGL0K01133g, CAGL0K01199g, CAGL0K01353g, CAGL0K01595g, CAGL0K01639g, OSH2, CAGL0K01903g, CAGL0K02783g,
CAGL0K03069g, CAGL0K03289g, LAF1, CAGL0K03421g, CAGL0K03459g, CAGL0K03487g, CAGL0K03575g, CAGL0K03641g, CAGL0K03839g, CAGL0K03949g, KSS1, CAGL0K04235g, RME1, CAGL0K04301g, CAGL0K04719g, CAGL0K04939g, CAGL0K05005g, ATH1, CAGL0K05247g, CAGL0K05390g, CAGL0K05401g, CAGL0K05643g, CAGL0K05687g, CAGL0K05775g, CAGL0K06083g,
CAGL0K06237g, CAGL0K06380g, CAGL0K06699g, CAGL0K07095g, CAGL0K07271g, CAGL0K07458g, CAGL0K08030g, CAGL0K08206g, CAGL0K08272g, CAGL0K08338g, CAGL0K08734g, CAGL0K08844g, CAGL0K09218g, CAGL0K09372g, CAGL0K09394g, CAGL0K09702g, CAGL0K09790g, CAGL0K09878g, CAGL0K10164g, CAGL0K10604g, CAGL0K10714g, CAGL0K10824g, CAGL0K10846g, CAGL0K10934g, VPH2,
CAGL0K11836g, PST2, CAGL0K11990g, CAGL0K12254g, CAGL0K12474g, CAGL0K12518g, RIM15, CAGL0K12760g, CAGL0K12782g, CAGL0K12958g, CAGL0L00473g, CAGL0L00649g, CAGL0L00737g, CAGL0L00869g, CAGL0L00957g, CAGL0L01265g, CAGL0L01529g, EFG2, CAGL0L01947g, CAGL0L02167g, CAGL0L02321g, CAGL0L02519g, CAGL0L02717g, CAGL0L02827g, CAGL0L03135g,
CAGL0L03355g, CAGL0L03377g, CAGL0L03916g, CAGL0L03938g, MLS1, CAGL0L04268g, CAGL0L04378g, CAGL0L04554g, CAGL0L04598g, CAGL0L04686g, CAGL0L05016g, CAGL0L05390g, CAGL0L05720g, CAGL0L05742g, CAGL0L06028g, CAGL0L06248g, CAGL0L06292g, CAGL0L06644g, CAGL0L06820g, CAGL0L06864g, CAGL0L06974g, CAGL0L07128g, CAGL0L07480g, TIR6, ADP1,
CAGL0L07766g, CAGL0L07986g, CAGL0L08074g, CAGL0L08338g, CAGL0L08547g, CAGL0L08712g, CAGL0L09108g, CAGL0L09251g, CAGL0L09273g, CAGL0L09933g, CAGL0L10186g, CAGL0L10208g, CAGL0L10472g, CAGL0L10582g, CAGL0L10604g, CAGL0L11154g, CAGL0L11440g, CAGL0L11572g, CAGL0L11616g, RPH1, CAGL0L11902g, CAGL0L12012g, CAGL0L12078g, CAGL0L12144g, CAGL0L12342g,
CAGL0L12914g, CAGL0L13134g, CAGL0M00220g, CAGL0M00352g, CAGL0M00374g, CAGL0M00440g, CAGL0M00550g, CAGL0M00616g, CAGL0M01452g, CAGL0M01672g, CAGL0M01870g, CAGL0M02167g, PXA1, CAGL0M02629g, CAGL0M02871g, CAGL0M02915g, CAGL0M02981g, CAGL0M03025g, CAGL0M03135g, CAGL0M03179g, CAGL0M03305g, CAGL0M03355g, CAGL0M03377g, CAGL0M03729g, CAGL0M03839g,
CAGL0M04147g, CAGL0M04675g, CAGL0M04763g, CAGL0M04895g, CAGL0M05137g, CAGL0M05379g, CAGL0M05445g, CAGL0M05467g, CAGL0M05665g, CAGL0M05841g, CAGL0M05951g, CAGL0M06105g, CAGL0M06259g, CAGL0M06325g, CAGL0M06413g, CAGL0M06611g, CAGL0M06633g, CAGL0M06853g, SOL2, CAGL0M07183g, CAGL0M07205g, CAGL0M07381g, CAGL0M07447g, CAGL0M07612g, CAGL0M08206g,
CAGL0M08316g, CAGL0M08360g, CAGL0M08426g, CAGL0M08552g, CAGL0M08712g, CAGL0M08844g, CAGL0M08932g, CAGL0M09108g, CAGL0M09229g, CAGL0M09427g, CAGL0M09449g, ATG16, CAGL0M09493g, CAGL0M09537g, CAGL0M09647g, CAGL0M09669g, CAGL0M09933g, CAGL0M10351g, NTH1, CAGL0M10483g, CAGL0M10571g, CAGL0M10703g, CAGL0M10956g, CAGL0M11242g, CAGL0M11660g,
CAGL0M11682g, CAGL0M11792g, CAGL0M11902g, FLC2, CAGL0M12474g, CAGL0M12551g, CAGL0M12595g, CAGL0M12683g, CAGL0M12793g, CAGL0M12881g, CAGL0M12925g, CAGL0M12969g, CAGL0M13101g, CAGL0M13233g, CAGL0M13255g, CAGL0M13277g, CAGL0M13541g, CAGL0M13585g, CAGL0M13651g, CAGL0M13761g, CAGL0M13783g, CAGL0M13937g, CAGL0M13981g, CAGL0M14025g, CAGL0M14091g,
CAP2, CPR1, CYN1, DLD1, DOG2, ECM4, ENA1, EPA10, EPA6, EPA7, EPA9, FBP26, FKS2, FPS1, GCY1, GDB1, GDH2, GIN3, GIT1, GLK1, GLO1, GND1, GPD1, GRE2(A), GRE3,
GRX7, GSH1, HAC1, HAP1B, HEM15, HIS1, HLP, HSP12, HSP31, HSP78, HST2, HXT3, HXT5, IPC1, LDB17, LEU2, LIG4, LSC2, LSP1, MDH1, MEC3, MET1, MET15, MET28, MET8,
MIG1, MSN4, MYO3, NAS6, NCE103, PEP4, PEX11, PEX2, PEX21B, PEX22, PEX29, PEX32, PEX5, PEX6, PEX8, PGM1, PHM1, PHM3, PHM4, PHM8, PHO4, PHO81, PHO84, PHO86, PHO87,
PHO91, PIR3, PMU1, PMU2, PMU3, PRO1, PRO3, PSA1, RFS1, PYC1, RCN2, RHR2, RPN4, RTA1, SDT1, SNF1, SNF3, SOD1, SPO72, SSA3, SSK2, SSR1, STR3, SUE1, SUN4,
TAL1, THI7, TKL1, TNR1, TPS1, TPS2, TRP1, UGP1, URA3, VIP1, VMA13, VPS27, VPS34, YAK1, YAP7, YEY2, YPS1, YPS10, YPS11, YPS6, YPS8, YPS9, ZWF1

RNA-seq analysis - WT vs TF Deletion (indirect evidence; He 2017, PMID 28485712). Strain BG99. Condition: Grown in phosphate-free SC medium (Phosphate starvation) at 30°C with shaking. All transcriptional profiling experiments were done in the pho80∆ background. Transcription factor gene deletion. Genes negatively regulated (868):
ACE2, ACO2, AED2, AMT1, APT1, ARO10, ARO3, ARO8, ARV1, ASN2, AUS1, BAT1, CAGL0A00473g, CAGL0A00935g, CAGL0A00979g, CAGL0A01067g, CAGL0A01474g, CAGL0A01562g, CAGL0A01958g, CAGL0A02090g, CAGL0A02112g, CAGL0A02189g, CAGL0A02673g, CAGL0A02772g, CAGL0A02981g,
CAGL0A03051g, CAGL0A03212g, CAGL0A03278g, CAGL0A03355r, CAGL0A03388g, CAGL0A03498g, CAGL0A03608g, CAGL0A03652g, CAGL0A03674g, CAGL0A04015g, CAGL0A04037g, CAGL0A04125g, CAGL0A04191g, CAGL0A04213g, CAGL0A04257g, CAGL0A04521g, CAGL0A04543g, CAGL0B00220g, CAGL0B00352g, CAGL0B00484g, CAGL0B00792g, CAGL0B00880g, CAGL0B01203g, CAGL0B01463g, CAGL0B01793g,
CAGL0B01881g, CAGL0B02277g, CAGL0B02585g, CAGL0B03663g, CAGL0B03927g, CAGL0B03993g, CAGL0B04125g, CAGL0B04169g, CAGL0B04257g, CAGL0B04279g, CAGL0B04587g, CAGL0B04675g, CAGL0B04961g, CAGL0C00583g, CAGL0C00715g, CAGL0C00737g, CAGL0C00759g, CAGL0C01221g, CAGL0C01287g, CAGL0C01331g, CAGL0C01419g, CAGL0C01435g, CAGL0C01441g, CAGL0C01573g, CAGL0C01639g,
CAGL0C01749g, CAGL0C01925g, ARB1, CAGL0C02475g, CAGL0C02585g, CAGL0C02827g, CAGL0C02981g, CAGL0C03003g, SDH2, CAGL0C03355g, CAGL0C03369g, CAGL0C03531g, CAGL0C03630g, CAGL0C04235g, CAGL0C04301g, CAGL0C04697g, CAGL0C04851g, CAGL0C04917g, CAGL0C04933g, PRS5, CAGL0C05461g, CAGL0D00220g, CAGL0D00550g, CAGL0D00616g, CAGL0D00836g,
CAGL0D00858g, CAGL0D00869g, CAGL0D00880g, CAGL0D02046g, CAGL0D02310g, RIX1, CAGL0D02970g, CAGL0D03124g, CAGL0D03256g, CAGL0D03278g, CAGL0D03300g, CAGL0D03388g, CAGL0D03432g, CAGL0D03454g, CAGL0D03740g, CAGL0D04158g, CAGL0D04180g, CAGL0D04422g, CAGL0D04620g, CAGL0D04834g, CAGL0D04840g, CAGL0D04884g, CAGL0D05016g, CAGL0D05148g, CAGL0D05214g,
CAGL0D05236g, CAGL0D05500g, CAGL0D05566g, CAGL0D05874g, CAGL0D06094g, CAGL0D06336g, CAGL0E00363g, CAGL0E00517g, SUP35, CAGL0E00869g, CAGL0E00979g, CAGL0E01067g, CAGL0E01155g, CAGL0E01221g, CAGL0E01353g, CAGL0E01573g, CAGL0E01903g, CAGL0E01925g, CAGL0E01991g, CAGL0E02255g, CAGL0E02343g, CAGL0E02453g, CAGL0E02585g, CAGL0E02673g, CAGL0E02871g,
CAGL0E02915g, CAGL0E02937g, CAGL0E02959g, CAGL0E03069g, CAGL0E03201g, CAGL0E03223g, CAGL0E03245g, CAGL0E03289g, CAGL0E03520g, RIM4, CAGL0E04158g, CAGL0E04532g, CAGL0E04752g, RPL9A, CAGL0E05016g, CAGL0E05478g, CAGL0E05500g, CAGL0E05676g, CAGL0E05764g, CAGL0E05786g, CAGL0E05874g, CAGL0E06534g, CAGL0F00253g, CAGL0F00473g, CAGL0F00561g,
CAGL0F00715g, CAGL0F01023g, CAGL0F01045g, CAGL0F01551g, CAGL0F01683g, CAGL0F01925g, CAGL0F02233g, CAGL0F02299g, CAGL0F02541g, CAGL0F02695g, CAGL0F02849g, CAGL0F02937g, CAGL0F03289g, CAGL0F03333g, CAGL0F03487g, CAGL0F03795g, CAGL0F03817g, CAGL0F03839g, CAGL0F03861g, CAGL0F03927g, CAGL0F04103g, CAGL0F04521g, CAGL0F04983g, CAGL0F05049g, CAGL0F05115g,
CAGL0F05329g, CAGL0F05577g, CAGL0F05621g, CAGL0F05709g, FET3, CAGL0F06523g, CAGL0F06693g, CAGL0F06809g, CAGL0F06853g, CAGL0F06897g, CAGL0F07073g, CAGL0F07139g, CAGL0F07403g, CAGL0F07557g, CAGL0F07645g, CAGL0F08195g, CAGL0F08459g, CAGL0F08503g, CAGL0F08525g, CAGL0F08569g, CAGL0F09031g, CAGL0G00154g, CAGL0G00264g, CAGL0G00484g, CAGL0G00660g,
CAGL0G00946g, CAGL0G01078g, CAGL0G01122g, CAGL0G01166g, CAGL0G01276g, CAGL0G01628g, CAGL0G01782g, CAGL0G01826g, CAGL0G01969g, CAGL0G01991g, CAGL0G02167g, CAGL0G02277g, SRP40, CAGL0G02453g, CAGL0G02475g, CAGL0G02535g, CAGL0G02629g, CAGL0G02761g, CAGL0G02783g, CAGL0G03003g, CAGL0G03113g, CAGL0G03201g, CAGL0G03311g, CAGL0G03443g, CAGL0G03465g,
CAGL0G03575g, CAGL0G03641g, SET4, CAGL0G04521g, CAGL0G04741g, CAGL0G04983g, CAGL0G05379g, CAGL0G05742g, CAGL0G05764g, CAGL0G05874g, CAGL0G05940g, CAGL0G06248g, CAGL0G06490g, CAGL0G06798g, CAGL0G06974g, CAGL0G07018g, CAGL0G07227g, CAGL0G07513g, CAGL0G07529g, CAGL0G07535g, CAGL0G07843g, CAGL0G07953g, CAGL0G07975g, CAGL0G07997g, CAGL0G08041g,
GRX4, CAGL0G08173g, CAGL0G08250g, CAGL0G08294g, CAGL0G08778g, CAGL0G09119g, CAGL0G09218g, CAGL0G09273g, CAGL0G09317g, CAGL0G09581g, CAGL0G09669g, CAGL0G09845g, CAGL0G10043g, CAGL0G10109g, CAGL0H00396g, CAGL0H00462g, CAGL0H00572g, CAGL0H00935g, CAGL0H00957g, CAGL0H01144g, CAGL0H01353g, CAGL0H01419g, CAGL0H01441g, CAGL0H01639g, CAGL0H01705g,
CAGL0H02057g, CAGL0H02079g, CAGL0H02189g, CAGL0H02409g, CAGL0H02431g, CAGL0H02497g, CAGL0H02541g, CAGL0H02849g, CAGL0H02937g, CAGL0H03069g, CAGL0H03399g, AFT1, CAGL0H03509g, CAGL0H03685g, CAGL0H03773g, CAGL0H03905g, CAGL0H04213g, CAGL0H04235g, CAGL0H04411g, CAGL0H04521g, CAGL0H04565g, CAGL0H04675g, CAGL0H04763g, CAGL0H04807g, CAGL0H05093g,
CAGL0H05159g, CAGL0H05247g, CAGL0H05555g, CAGL0H05643g, CAGL0H05709g, CAGL0H05797g, CAGL0H05863g, CAGL0H05973g, CAGL0H06127g, CAGL0H06435g, CAGL0H06897g, CAGL0H06985g, CAGL0H07029g, CAGL0H07051g, CAGL0H07183g, CAGL0H07205g, CAGL0H07271g, CAGL0H07425g, CAGL0H07491g, CAGL0H07931g, CAGL0H07975g, CAGL0H08019g, CAGL0H08393g, CAGL0H08415g, CAGL0H08580g,
CAGL0H08734g, CAGL0H08800g, CAGL0H08976g, CAGL0H09372g, CAGL0H09658g, CAGL0H09724g, CAGL0H09966g, CAGL0H10076g, CAGL0H10164g, CAGL0H10252g, CAGL0H10384g, CAGL0H10406g, CAGL0H10516g, CAGL0I00792g, CAGL0I00858g, CAGL0I00880g, CAGL0I01254g, CAGL0I01430g, CAGL0I01606g, CAGL0I01804g, CAGL0I01826g, CAGL0I02178g, CAGL0I02354g, CAGL0I02376g, CAGL0I02398g,
CAGL0I02574g, CAGL0I02684g, CAGL0I02904g, CAGL0I02926g, CAGL0I03234g, CAGL0I03322g, CAGL0I03344g, CAGL0I03366g, CAGL0I03608g, CAGL0I03630g, BPL1, SUT1, CAGL0I04290g, CAGL0I04488g, CAGL0I04752g, CAGL0I05038g, CAGL0I05082g, PRS2, CAGL0I05566g, CAGL0I05588g, CAGL0I05654g, CAGL0I05720g, CAGL0I05918g, CAGL0I06006g, NUC1,
CAGL0I06490g, CAGL0I06644g, FTR1, CAGL0I07447g, CAGL0I07535g, CAGL0I07667g, CAGL0I07799g, CAGL0I07821g, CAGL0I07837g, CAGL0I07909g, CAGL0I07931g, CAGL0I07975g, CAGL0I07997g, CAGL0I08547g, CAGL0I08635g, CAGL0I09152g, CAGL0I09174g, CAGL0I09240g, CAGL0I09350g, CAGL0I09438g, CAGL0I09548g, CAGL0I09702g, CAGL0I09724g, CAGL0I09790g, CAGL0I09812g,
FAA1, CAGL0I10224g, CAGL0I10560g, CAGL0I10670g, CAGL0J00209g, CAGL0J00275g, CAGL0J00363g, CAGL0J00385g, CAGL0J00473g, CAGL0J00561g, CAGL0J00649g, CAGL0J00671g, CAGL0J00737g, CAGL0J00869g, CAGL0J00891g, CAGL0J00935g, CAGL0J00957g, CAGL0J01023g, CAGL0J01045g, CAGL0J01155g, CAGL0J01265g, ADH2, CAGL0J01463g, CAGL0J01485g, CAGL0J01848g,
CAGL0J02222g, CAGL0J02376g, CAGL0J02816g, CAGL0J03344g, CAGL0J03476g, CAGL0J03652g, CAGL0J03718g, CAGL0J03883r, CAGL0J04048g, CAGL0J04070g, CAGL0J04334g, CAGL0J04576g, CAGL0J04840g, CAGL0J04928g, CAGL0J04950g, ZAP1, CAGL0J05412g, CAGL0J05456g, CAGL0J05698g, CAGL0J05720g, CAGL0J05764g, CAGL0J05984g, CAGL0J06006g, MEP2, CAGL0J06088g,
CAGL0J06666g, CAGL0J06930g, CAGL0J06952g, CAGL0J07062g, CAGL0J07106g, CAGL0J07260g, JJJ1, CAGL0J07458g, CAGL0J07502g, CAGL0J07568g, CAGL0J07678g, CAGL0J07700g, CAGL0J07722g, CAGL0J07766g, CAGL0J07832g, CAGL0J07876g, CAGL0J07898g, CAGL0J07986g, CAGL0J08679g, CAGL0J08844g, CAGL0J08932g, ARF1, CAGL0J09086g, CAGL0J09614g, CAGL0J09746g,
CAGL0J09768g, CAGL0J09856g, CAGL0J09922g, CAGL0J10010g, CAGL0J10032g, CAGL0J10179g, CAGL0J10252g, CAGL0J10802g, ERG7, CAGL0J10890g, CAGL0J10912g, CAGL0J11066g, CAGL0J11154g, IPI3, CAGL0J11352g, CAGL0J11462g, CAGL0K00429g, CAGL0K00583g, CAGL0K00957g, CAGL0K01023g, CAGL0K01045g, CAGL0K01067g, CAGL0K01089g, CAGL0K01529g, CAGL0K01551g,
CAGL0K01771g, CAGL0K01859g, CAGL0K01991g, CAGL0K02123g, CAGL0K02211g, CAGL0K02233g, CAGL0K02387g, CAGL0K02541g, CAGL0K02937g, CAGL0K03091g, CAGL0K03135g, CAGL0K03465g, CAGL0K03795g, CAGL0K03861g, CAGL0K04147g, CAGL0K04191g, CAGL0K04433g, ERG25, CAGL0K04598r, VHT1, CAGL0K04653g, CAGL0K05049g, GLN1, CAGL0K05555g, CAGL0K05995g,
CAGL0K06033g, CAGL0K06061g, CAGL0K06215g, CAGL0K06391g, CAGL0K06457g, CAGL0K06523g, CAGL0K06567g, CAGL0K06809g, CAGL0K07007g, CAGL0K07205g, CAGL0K07414g, CAGL0K07700g, SUS1, CAGL0K07854g, CAGL0K08360g, CAGL0K08382g, AAT1, CAGL0K08602g, CAGL0K08888g, CAGL0K08998g, CAGL0K09042g, CAGL0K09152g, CAGL0K09240g, CAGL0K09262g, CAGL0K09284g,
CAGL0K09416g, CAGL0K09460g, CAGL0K09548g, CAGL0K09570g, CAGL0K09592g, CAGL0K09614g, CAGL0K09680g, CAGL0K09768g, CAGL0K09834g, CAGL0K10010g, CAGL0K10098g, CAGL0K10362g, CAGL0K10906g, CAGL0K11319g, CAGL0K11528g, CAGL0K11616g, CAGL0K11660g, CAGL0K11726g, CAGL0K11880g, CAGL0K12056g, CAGL0K12210g, CAGL0K12628g, CAGL0K12804g, CAGL0L00341g, CAGL0L00451g,
CAGL0L00539g, CAGL0L01353g, CAGL0L01831g, CAGL0L02079g, CAGL0L02387g, CAGL0L02541g, CAGL0L02563g, CAGL0L02799g, CAGL0L02871g, CAGL0L02893g, CAGL0L02915g, CAGL0L03025g, CAGL0L03047g, GAP1, CAGL0L03289g, CAGL0L03542g, RKI1, CAGL0L03806g, CAGL0L03828g, CAGL0L03872g, CAGL0L04026g, CAGL0L04092g, CAGL0L04114g, CAGL0L04334g, CAGL0L04356g,
CAGL0L04532g, CAGL0L04840g, CAGL0L04928g, CAGL0L04950g, CAGL0L05148g, CAGL0L05170g, CAGL0L05500g, CAGL0L05566g, CAGL0L05698g, CAGL0L05896g, CAGL0L06160g, CAGL0L06226g, CAGL0L06314g, CAGL0L06754g, CAGL0L06776g, THI3, CAGL0L07458g, CAGL0L07678g, CAGL0L07832g, CAGL0L08114g, CAGL0L08118g, CAGL0L08206g, CAGL0L08272g, CAGL0L08756g, CAGL0L08976g,
CAGL0L08998g, CAGL0L09493g, CAGL0L09669g, CAGL0L09779g, CAGL0L09845g, CAGL0L09911g, CAGL0L09999g, CAGL0L10015g, CAGL0L10120g, CAGL0L10164g, CAGL0L10516g, CAGL0L10868g, CAGL0L10890g, CAGL0L10978g, CAGL0L11066g, CAGL0L11088g, CAGL0L11132g, CAGL0L11220g, CAGL0L11462g, FPR3, CAGL0L11594g, CAGL0L11638g, CAGL0L11660g, CAGL0L12408g, CAGL0L12540g,
CAGL0L12672g, CAGL0L12870g, CAGL0L12892g, CAGL0L13068g, NDT80, CAGL0L13156g, CAGL0L13178g, CAGL0M00198g, CAGL0M00484g, FPR4, CAGL0M00814g, CAGL0M00874g, CAGL0M00902g, CAGL0M00946g, CAGL0M01056g, IPI1, CAGL0M01408g, CAGL0M01430g, TEC1, SET6, CAGL0M02145g, CAGL0M02409g, CAGL0M02805g, CAGL0M02849g, CAGL0M03003g,
TRL1, CAGL0M03487g, CAGL0M03619g, CAGL0M03795g, CAGL0M03861g, CAGL0M03883g, CAGL0M03905g, CAGL0M04279g, CAGL0M04301g, CAGL0M04345g, CAGL0M04367g, CAGL0M04499g, CAGL0M04587g, CAGL0M04631g, CAGL0M04719g, CAGL0M04829g, CAGL0M04873g, CAGL0M05203g, CAGL0M05269g, CAGL0M05775g, CAGL0M05797g, CAGL0M05995g, CAGL0M06149g, CAGL0M06215g, CAGL0M06369g,
CAGL0M06391g, CAGL0M06523g, CAGL0M06567g, CAGL0M06589g, CAGL0M06941g, CAGL0M07227g, CAGL0M07678g, CAGL0M07744g, CAGL0M07766g, CAGL0M07832g, CAGL0M08030g, CAGL0M08118g, CAGL0M08382g, CAGL0M08448g, CAGL0M08536g, CAGL0M09064g, CAGL0M09691g, CAGL0M09757g, CAGL0M09801g, CAGL0M09845g, CAGL0M09977g, CAGL0M10197g, CAGL0M10235g, CAGL0M10241g, CAGL0M10329g,
CAGL0M10527g, CAGL0M10681g, CAGL0M10912g, CAGL0M11110g, CAGL0M11154g, CAGL0M11286g, CAGL0M11616g, CAGL0M12001g, CAGL0M12012g, CAGL0M12100g, CAGL0M12122g, CAGL0M12144g, CAGL0M12408g, CAGL0M12639g, CAGL0M12771g, CAGL0M13035g, CAGL0M13431g, CAGL0M13519g, CAGL0M13893g, CAGL0M13959g, CAGL0M14047g, CCP1, CDC33, CDR1, CEP3,
COX6, CYC1, CYS3, DBP3, DIP5, DUR3, DUR31, DYS1, ECM33, EFB1, EGD2, EGT2, EMG1, ERG1, ERG13, ERG3, ERG5, ERG6, FCY1, FEN1, FLR1, FOL3, FPR1, FRS1, FRS2,
GAS3, GCN3, GCN4, GLM5, GLM6, GPA1, HEM1, HMT1, HOM3, HPT1, INO2, INO4, KRE29, KRS1, LYS12, LYS21, MCX1, MDE1, MET13, MEU1, MRI1, MRPL4, MT-II, MT-IIB, NCP1,
NOP8, NUD1, OPI1, OPI3, PDR13, PRT1, PUP1, PWP6, RHO4, RPL16A, RPS11B, RPS12, RSB1, SAH1, SAM1, SCM4, SCP120, SDA1, SIR3, SMD2, SNQ2, SPE2, SPE3, SPE4, SSB1,
SSB2, SSE1, SUV3, TIF1, TIF3, TIF34, TIF6, TNA1, TPO1_1, TPO1_2, TPO3, TRP2, TRR2, URA7, YPS5, ZPR1, tR(ACG)3, VHR1

Systematic name: CAGL0D05170g
